Type: phenotype
Organism: Homo sapiens

Curated causal relations that act on it:
- AMPA (protein family: GRIA1, GRIA2, GRIA3, GRIA4) up-regulates [this phenotype] (indirect).
  Evidence (PMID 32527803; in vitro; inferred from family member): AMPAR surface diffusion tunes short-term plasticity.   Accordingly, recent studies have suggested that about half of synaptic AMPARs are organized in nanoclusters that are aligned with presynaptic transmitter release sites, supporting the concept of functional nanocolumns to increase the fidelity of fast excitatory transmission. This peculiar organization might also support the proposal that we made 10 years ago that fast surface diffusion of AMPARs tunes frequency-dependent short-term plasticity (FD-STP) by allowing the fast replacement of desensitized receptors by naïve ones.
- ARHGEF9 (Rho guanine nucleotide exchange factor 9) up-regulates [this phenotype] (indirect).
  Evidence (PMID 25882190; Homo sapiens, neuron): Gephyrin is believed to act as a scaffold at inhibitory synapses, in a manner analogous to that of the prototypic excitatory synaptic scaffold, PSD-95. The best-known function of gephyrin is to bring the inhibitory synaptic receptors and to stabilize them at the inhibitory synapses. gephyrin interacts with NL-2 and collybistin, suggesting that it may be critical for the maturation or maintenance of inhibitory synapses.
- BDNF (Neurotrophic factor BDNF precursor form) up-regulates [this phenotype] (indirect).
  Evidence (PMID 32603820; Homo sapiens, brain): BDNF is a central driver of synaptic plasticity and memory formation and its decreased levels may contribute to the degeneration of specific neuronal populations and progressive atrophy of neurons in the AD-affected brain
- CREB1 (Cyclic AMP-responsive element-binding protein 1) up-regulates [this phenotype] (indirect).
  Evidence (PMID 17584923; Mus musculus, brain): These findings, together with studies in Aplysia and Drosophila, strongly suggest that CREB is an evolutionary conserved component of the molecular cascade of events leading to memory consolidation.
- DLG4 (MAGUK scaffold protein DLG4) up-regulates [this phenotype] (indirect).
  Evidence (PMID 19075115; Homo sapiens, neuron): Postsynaptic density 95 (PSD-95) is an important regulator of synaptic structure and plasticity.
- FKBP5 (Peptidyl-prolyl cis-trans isomerase FKBP5) up-regulates [this phenotype] (indirect).
  Evidence (PMID 30685540; Mus musculus, brain): Loss of FKBP5 Affects Neuron Synaptic Plasticity   In this study, a reduction in LTP in Fkbp5 knockout (KO) mice was observed when compared to WT mice, which correlated with changes to the glutamatergic and GABAergic signaling pathways.
- GPHN (Gephyrin) up-regulates [this phenotype] (indirect).
  Evidence (PMID 25882190; Homo sapiens, neuron): Gephyrin is believed to act as a scaffold at inhibitory synapses, in a manner analogous to that of the prototypic excitatory synaptic scaffold, PSD-95. The best-known function of gephyrin is to bring the inhibitory synaptic receptors and to stabilize them at the inhibitory synapses. gephyrin interacts with NL-2 and collybistin, suggesting that it may be critical for the maturation or maintenance of inhibitory synapses.
- GRIA2 (Glutamate receptor 2) up-regulates [this phenotype] (indirect).
  Evidence (PMID 32527803; in vitro): AMPAR surface diffusion tunes short-term plasticity.   Accordingly, recent studies have suggested that about half of synaptic AMPARs are organized in nanoclusters that are aligned with presynaptic transmitter release sites, supporting the concept of functional nanocolumns to increase the fidelity of fast excitatory transmission. This peculiar organization might also support the proposal that we made 10 years ago that fast surface diffusion of AMPARs tunes frequency-dependent short-term plasticity (FD-STP) by allowing the fast replacement of desensitized receptors by naïve ones.
- KIRREL3 (Kin of IRRE-like protein 3) up-regulates [this phenotype] (indirect).
  Evidence (PMID 32503885; Homo sapiens, brain): We demonstrate that ectopic Kirrel3 expression in CA1 neurons specifically induces ectopic DG synapse formation, providing direct evidence that Kirrel3 plays an instructive role in synapse development.
- LRFN4 (Leucine-rich repeat and fibronectin type-III domain-containing protein 4) up-regulates [this phenotype] (indirect).
  Evidence (PMID 21736948; Homo sapiens, neuron): The SALM (synaptic adhesion-like molecule) family of adhesion molecules, also known as Lrfn, belongs to the superfamily of leucine-rich repeat (LRR)-containing adhesion molecules. Proteins of the SALM family, which includes five known members (SALMs 1-5), have been implicated in the regulation of neurite outgrowth and branching, and synapse formation and maturation.SALM3 and SALM5, but not other SALMs, possess synaptogenic activity, inducing presynaptic differentiation in contacting axons.
- LRFN5 (Leucine-rich repeat and fibronectin type-III domain-containing protein 5) up-regulates [this phenotype] (indirect).
  Evidence (PMID 27225731; Homo sapiens, neuron): These results suggest that postsynaptic SALM5 promotes synapse development by trans-synaptically interacting with presynaptic LAR-RPTPs and is important for the regulation of excitatory synaptic strength.
  Evidence (PMID 21736948; Homo sapiens, neuron): The SALM (synaptic adhesion-like molecule) family of adhesion molecules, also known as Lrfn, belongs to the superfamily of leucine-rich repeat (LRR)-containing adhesion molecules. Proteins of the SALM family, which includes five known members (SALMs 1-5), have been implicated in the regulation of neurite outgrowth and branching, and synapse formation and maturation.SALM3 and SALM5, but not other SALMs, possess synaptogenic activity, inducing presynaptic differentiation in contacting axons.
- NLGN2 (Neuroligin-2) up-regulates [this phenotype] (indirect).
  Evidence (PMID 25882190; Homo sapiens, neuron): Gephyrin is believed to act as a scaffold at inhibitory synapses, in a manner analogous to that of the prototypic excitatory synaptic scaffold, PSD-95. The best-known function of gephyrin is to bring the inhibitory synaptic receptors and to stabilize them at the inhibitory synapses. gephyrin interacts with NL-2 and collybistin, suggesting that it may be critical for the maturation or maintenance of inhibitory synapses.
- PKA (protein family: PRKACA, PRKACG, PRKACB) up-regulates [this phenotype] (indirect).
  Evidence (PMID 23125836; Homo sapiens, neuron, anterior cingulate cortex): PKA is activated by Group I mGluRs in ACC neurons. The cAMP signaling pathway contributes to the activity-dependent synaptic plasticity in the anterior cingulate cortex
- PTPRD (Receptor-type tyrosine-protein phosphatase delta) up-regulates [this phenotype] (indirect).
  Evidence (PMID 27225731; Homo sapiens, neuron): LAR (for leukocyte common antigen-related) is a family of receptor protein tyrosine phosphatases (LAR-RPTPs) with three known members: LAR/PTPRF, PTPδ/PTPRD, and PTPσ/PTPRS. In mammals, LAR-RPTPs have been shown to regulate dendrite and excitatory synapse development and maintenance
- PTPRF (Receptor-type tyrosine-protein phosphatase F) up-regulates [this phenotype] (indirect).
  Evidence (PMID 27225731; Homo sapiens, neuron): LAR (for leukocyte common antigen-related) is a family of receptor protein tyrosine phosphatases (LAR-RPTPs) with three known members: LAR/PTPRF, PTPδ/PTPRD, and PTPσ/PTPRS. In mammals, LAR-RPTPs have been shown to regulate dendrite and excitatory synapse development and maintenance
- PTPRS (Receptor-type tyrosine-protein phosphatase S) up-regulates [this phenotype] (indirect).
  Evidence (PMID 27225731; Homo sapiens, neuron): LAR (for leukocyte common antigen-related) is a family of receptor protein tyrosine phosphatases (LAR-RPTPs) with three known members: LAR/PTPRF, PTPδ/PTPRD, and PTPσ/PTPRS. In mammals, LAR-RPTPs have been shown to regulate dendrite and excitatory synapse development and maintenance
- RELN (Reelin) up-regulates [this phenotype] (indirect).
  Evidence (PMID 17584923; Mus musculus): Reln, encoding an extracellular signaling molecule essential for neuronal lamination and synaptic plasticity
- UPF2 (Regulator of nonsense transcripts 2) up-regulates [this phenotype] (indirect).
  Evidence (PMID 31636381; Homo sapiens, brain): Our data indicate that proper synaptic plasticity and cognitive function requires UPF2.
- calcium(2+) (small molecule) up-regulates [this phenotype] (indirect).
  Evidence (PMID 29953871; Homo sapiens, neuron): Ca2+ is arguably the most important second messenger in the brain because of its pivotal roles in presynaptic neurotransmitter release, postsynaptic responses, and plasticity induction.
- DSCAM (Cell adhesion molecule DSCAM) down-regulates [this phenotype] (indirect).
  Evidence (PMID 30745320; Homo sapiens, neuron): The DSCAM/L1 transcriptome data sets also contained a significant number of genes known to regulate synapse formation or function.Increased nuclear DSCAM levels inhibit synapse formation
- DSCAML1 (Cell adhesion molecule DSCAML1) down-regulates [this phenotype] (indirect).
  Evidence (PMID 30745321; Homo sapiens): The DSCAM/L1 transcriptome data sets also contained a significant number of genes known to regulate synapse formation or function.Increased nuclear DSCAM levels inhibit synapse formation

Regulated entity: Synaptic_plasticity
Identifier: SIGNOR-PH158